Caption: Pathways responsible for the generation of short-chain acyl-CoA precursors. Pyruvate (Pyr) arising from glycolysis is converted to C2-CoA by pyruvate dehydrogenase (Pdh) and is the precursor for even-numbered straight-chain fatty acids. There are other sources of C2-CoA including C2-CoA synthetase and phosphotransacetylase that are not shown. Extracellular branched-chain amino acids are transaminated by IlvE giving rise to the respective ketoacids. Alternately, the ketoacids are generated by the de novo branched-chain amino acid biosynthetic pathway. These ketoacids are decarboxylated to their respective acyl-CoAs by branched-chain ketoacid dehydrogenase (Bkd) to form 2-methyl-butyryl-CoA (aC5-CoA) and isobutyryl-CoA (iC5-CoA). Valine is a poor substrate for the Bkd pathway, whereas Ile is the major amino acid metabolized. The ratio of short-chain acyl-CoA primers available to FabH is a major determinant of fatty acid composition. The anteiso branched-chain odd-carbon fatty acids arise from aC5-CoA, iso branched-chain odd-carbon fatty acids are from iC5-CoA, straight-chain even-carbon fatty acids come from C2-CoA, and the trace of iso branched-chain even-carbon fatty acids are derived from Val.
Paper: Branched-chain amino acid metabolism controls membrane phospholipid structure in Staphylococcus aureus. Matthew W. Frank, et al. J Biol Chem. 2021 Nov;297(5):101255. PMC8524195, F8
Pathway figure: Branched-chain amino acid metabolism controls membrane phospholipid structure in Staphylococcus aureus
